A drug

[Properties]
* Formula: C31H44ClN3O2S
* Exact mass: 557.2843
* Mol weight: 558.22

[Efficacy]
* Antipsychotic, Neuroleptic, Dopamine D2 receptor antagonist

[Targets]
* DRD2

[Pathways of the targets]
* Neuroactive ligand-receptor interaction (hsa04080)
* Dopaminergic synapse (hsa04728)

[Metabolism]
* Enzyme: CYP2D6

[Class]
* Neuropsychiatric agent
* DG01478  Dopamine antagonist
* DG01474  Dopamine D2-receptor antagonist
* DG03200  Antipsychotic agent
* DG01905  Phenothiazine antipsychotics
* Metabolizing enzyme substrate
* DG01644  CYP2D6 substrate

The drug described above: Perphenazine decanoate
KEGG drug D08341
Also called: Trilafon dekanoat (TN)

[Classification]
* Anatomical Therapeutic Chemical (ATC) classification > N NERVOUS SYSTEM > N05 PSYCHOLEPTICS > N05A ANTIPSYCHOTICS > N05AB Phenothiazines with piperazine structure > N05AB03 Perphenazine
* Drug groups > Neuropsychiatric agent > DG01478  Dopamine antagonist > DG01474  Dopamine D2-receptor antagonist > DG00875  Perphenazine
* Drug groups > Neuropsychiatric agent > DG03200  Antipsychotic agent > DG01905  Phenothiazine antipsychotics > DG00875  Perphenazine
* Drug groups > Metabolizing enzyme substrate > DG01644  CYP2D6 substrate > DG00875  Perphenazine
* Target-based classification of drugs > G Protein-coupled receptors > Rhodopsin family > Dopamine > DRD2
* Drug metabolizing enzymes and transporters [br08309.html] > Drug metabolizing enzymes

[Comment]
* Phenothiazine derivative
* ATC code: N05AB03
* Chemical structure group: DG00875
* Product (DG00875): D00503<JP/US> D02037<JP> D04038<JP> D04965<JP>

[Cross-references]
* CAS: 61120-81-8
* PubChem: 96025028
* ChEBI: 177469
* LigandBox: D08341
* J-GLOBAL: J268.401B
